hypoxylan A biosynthetic gene cluster (FunBGCs FBGC00685)

Organism: Hypoxylon rickii
Core enzymes: TC (Class1)

Genes, in cluster order
- hrL8 (Hr_007602; ncbi:Hr_007602-T1; 311 aa, -): short-chain dehydrogenase/reductase HrL8
- hrL7 (Hr_007603; ncbi:Hr_007603-T1; 518 aa, -): cytochrome P450 monooxygenase HrL7
- hrL6 (Hr_007604; ncbi:Hr_007604-T1; 399 aa, -): transcription factor HrL6
- hrL5 (Hr_007605; ncbi:Hr_007605-T1; 308 aa, +): short-chain dehydrogenase/reductase HrL5
- hrL4 (Hr_007606; ncbi:Hr_007606-T1; 524 aa, -): FAD-linked oxidoreductase HrL4
- hrL3 (Hr_007607; ncbi:Hr_007607-T1; 497 aa, +): cytochrome P450 monooxygenase HrL3
- hrL2 (Hr_007608; ncbi:Hr_007608-T1; 354 aa, -): hypothetical protein HrL2
- hrL1 (Hr_007609; ncbi:Hr_007609-T1; 526 aa, -): cytochrome P450 monooxygenase HrL1. EC 1.14.14.86
- hrTc (Hr_007610; ncbi:Hr_007610-T1; 339 aa, +): terpene synthase HrTc. EC 4.2.3.9

References: PMID 38033887, doi:10.1039/d3sc04172g